# protein N-terminal methyltransferase
KEGG ortholog K16219
Symbol: NTMT1, METTL11A, NTM1
EC: 2.1.1.244

## Functional classification
  KEGG Orthology (KO) > Not Included in Pathway or Brite > Unclassified: metabolism > Enzymes with EC numbers
  Enzymes > 2. Transferases > 2.1  Transferring one-carbon groups > 2.1.1  Methyltransferases > 2.1.1.244  protein N-terminal methyltransferase

## Genes in model organisms
  Homo sapiens (human): NTMT1
  Mus musculus (house mouse): Ntmt1
  Drosophila melanogaster (fruit fly): Ntmt
  Caenorhabditis elegans (nematode): homt-1
  Saccharomyces cerevisiae (budding yeast): TAE1
  Arabidopsis thaliana (thale cress): AT5G44450
  Rattus norvegicus (rat): Ntmt1
  Danio rerio (zebrafish): ntmt1
  Schizosaccharomyces pombe (fission yeast): tae1
  Oryza sativa japonica (Japanese rice): NTM1

## Cross-references
  GO: 0071885

## References
  Webb KJ et al. Identification of protein N-terminal methyltransferases in yeast and humans. Biochemistry 49:5225-35 (2010) doi:10.1021/bi100428x
